Organism: Latilactobacillus sakei subsp. sakei (strain 23K) (Lactobacillus sakei subsp. sakei)

Sub-pathway: D-glyceraldehyde 3-phosphate and acetaldehyde from 2-deoxy-alpha-D-ribose 1-phosphate
Step 1 of 2: Phosphopentomutase, gene deoB (LCA_0796), UniProt Q38XI1, EC 5.4.2.7
  2-deoxy-alpha-D-ribose 1-phosphate = 2-deoxy-D-ribose 5-phosphate [RHEA:27658]
  alpha-D-ribose 1-phosphate = D-ribose 5-phosphate [RHEA:18793]
  Cofactors: Mn(2+)
  Location: Cytoplasm
  Evidence for the pathway: by sequence model
Step 2 of 2: Deoxyribose-phosphate aldolase, gene deoC (LCA_0795), UniProt Q38XI2, EC 4.1.2.4
  2-deoxy-D-ribose 5-phosphate = D-glyceraldehyde 3-phosphate + acetaldehyde [RHEA:12821]
  Location: Cytoplasm
  Evidence for the pathway: by sequence model

Pathway: 2-deoxy-D-ribose 1-phosphate degradation (carbohydrate degradation) in Latilactobacillus sakei subsp. sakei (strain 23K) (Lactobacillus sakei subsp. sakei).
